One subsystem of Recon 2, a genome-scale metabolic model of Homo sapiens, version 2.04: 869 reactions and 91 genes (part 5 of 5).

reaction | equation | compartment | EC | gene rule | PMID
RE3170 | proton + Malonyl-CoA + (8Z,11Z,14Z,17Z)-eicosatetraenoyl-CoA → carbon dioxide + Coenzyme A + 3-oxo-docosa-10,13,16,19-all-cis-tetraenoyl-CoA | endoplasmic reticulum | - | (ELOVL1) or (ELOVL6) or (ELOVL5) or (ELOVL2) | 10970790
RE3171 | proton + Nicotinamide adenine dinucleotide phosphate - reduced + 3-oxo-docosa-10,13,16,19-all-cis-tetraenoyl-CoA ⇌ Nicotinamide adenine dinucleotide phosphate + 3(S)-hydroxy-docosa-10,13,16,19-all-cis-tetraenoyl-CoA | endoplasmic reticulum | - | ELOVL1 | 10970790
RE3172 | 3(S)-hydroxy-docosa-10,13,16,19-all-cis-tetraenoyl-CoA ⇌ Water + trans,cis,cis,cis,cis-2,10,13,16,19-docosapentaenoyl-CoA | endoplasmic reticulum | - | ELOVL1 | 10970790
RE3169 | proton + Nicotinamide adenine dinucleotide phosphate - reduced + trans,cis,cis,cis,cis-2,10,13,16,19-docosapentaenoyl-CoA ⇌ Nicotinamide adenine dinucleotide phosphate + all-cis-10,13,16,19-docosatetraenoyl-CoA | endoplasmic reticulum | - | ELOVL1 | 10970790
RE3174 | proton + Malonyl-CoA + all-cis-10,13,16,19-docosatetraenoyl-CoA → carbon dioxide + Coenzyme A + 3-oxo-tetracosa-12,15,18,21-all-cis-tetraenoyl-CoA | endoplasmic reticulum | - | (ELOVL1) or (ELOVL6) or (ELOVL5) or (ELOVL2) | 10970790
RE3175 | proton + Nicotinamide adenine dinucleotide phosphate - reduced + 3-oxo-tetracosa-12,15,18,21-all-cis-tetraenoyl-CoA ⇌ Nicotinamide adenine dinucleotide phosphate + 3(S)-hydroxy-tetracosa-12,15,18,21-all-cis-tetraenoyl-CoA | endoplasmic reticulum | - | ELOVL1 | 10970790
RE3154 | proton + Nicotinamide adenine dinucleotide phosphate - reduced + 3-oxo-tetracosa-9,12,15,18-all-cis-tetraenoyl-CoA ⇌ Nicotinamide adenine dinucleotide phosphate + 3(S)-hydroxy-tetracosa-12,15,18,21-all-cis-tetraenoyl-CoA | endoplasmic reticulum | - | ELOVL1 | 10970790
RE3155 | 3(S)-hydroxy-tetracosa-12,15,18,21-all-cis-tetraenoyl-CoA ⇌ Water + 2-trans-9,12,15,18-all-cis-tetracosapentaenoyl-CoA | endoplasmic reticulum | - | ELOVL1 | 10970790
RE3150 | proton + Nicotinamide adenine dinucleotide phosphate - reduced + 2-trans-9,12,15,18-all-cis-tetracosapentaenoyl-CoA ⇌ Nicotinamide adenine dinucleotide phosphate + tetracosa-9,12,15,18-all-cis-tetraenoyl-CoA | endoplasmic reticulum | - | ELOVL1 | 10970790
RE3176 | 3(S)-hydroxy-tetracosa-12,15,18,21-all-cis-tetraenoyl-CoA ⇌ Water + trans,cis,cis,cis,cis-2,12,15,18,21-tetracosapentaenoyl-CoA | endoplasmic reticulum | - | ELOVL1 | 10970790
RE3173 | proton + Nicotinamide adenine dinucleotide phosphate - reduced + trans,cis,cis,cis,cis-2,12,15,18,21-tetracosapentaenoyl-CoA ⇌ Nicotinamide adenine dinucleotide phosphate + all-cis-12,15,18,21-tetracosatetraenoyl-CoA | endoplasmic reticulum | - | ELOVL1 | 10970790
RE3114 | ATP + Coenzyme A + alpha-linolenate ⇌ AMP + Diphosphate + alpha-Linolenoyl-CoA | endoplasmic reticulum | 6.2.1.3 | (SLC27A2) or (ACSL4) or (ACSL3) or (ACSL1) or (ACSL5) or (ACSL6) | 10479480, 9784915
RE3132 | ATP + Coenzyme A + timnodonate ⇌ AMP + Diphosphate + eicosa-5,8,11,14,17-all-cis-pentaenoyl-CoA | cytosol | 6.2.1.3 | ACSL6 | 10479480, 9784915
RE3120 | proton + Malonyl-CoA + eicosa-5,8,11,14,17-all-cis-pentaenoyl-CoA → carbon dioxide + Coenzyme A + 3-oxo-docosa-7,10,13,16,19-all-cis-pentaenoyl-CoA | cytosol | - | (ELOVL4) or (ELOVL6) or (ELOVL5) or (ELOVL2) | 10970790
RE3121 | proton + Nicotinamide adenine dinucleotide phosphate - reduced + 3-oxo-docosa-7,10,13,16,19-all-cis-pentaenoyl-CoA ⇌ Nicotinamide adenine dinucleotide phosphate + 3(S)-hydroxy-docosa-7,10,13,16,19-all-cis-pentaenoyl-CoA | cytosol | - | - | 10970790
RE3122 | 3(S)-hydroxy-docosa-7,10,13,16,19-all-cis-pentaenoyl-CoA ⇌ Water + 2-trans-7,10,13,16,19-all-cis-docosahexaenoyl-CoA | cytosol | - | - | 10970790
RE3119 | proton + Nicotinamide adenine dinucleotide phosphate - reduced + 2-trans-7,10,13,16,19-all-cis-docosahexaenoyl-CoA ⇌ Nicotinamide adenine dinucleotide phosphate + docosa-7,10,13,16,19-all-cis-pentaenoyl-CoA | cytosol | - | - | 10970790
RE3124 | proton + Malonyl-CoA + docosa-7,10,13,16,19-all-cis-pentaenoyl-CoA → carbon dioxide + Coenzyme A + 3-oxo-all-cis-6,9,12,15,18-tetracosapentaenoyl-CoA | cytosol | - | (ELOVL4) or (ELOVL6) or (ELOVL5) or (ELOVL2) | 10970790
RE3125 | proton + Nicotinamide adenine dinucleotide phosphate - reduced + 3-oxo-all-cis-6,9,12,15,18-tetracosapentaenoyl-CoA ⇌ Nicotinamide adenine dinucleotide phosphate + 3(S)-hydroxy-tetracosa-9,12,15,18,21-all-cis-pentaenoyl-CoA | cytosol | - | - | 10970790
RE3126 | 3(S)-hydroxy-tetracosa-9,12,15,18,21-all-cis-pentaenoyl-CoA ⇌ Water + 2-trans-9,12,15,18,21-all-cis-tetracosahexaenoyl-CoA | cytosol | - | - | 10970790
RE3123 | proton + Nicotinamide adenine dinucleotide phosphate - reduced + 2-trans-9,12,15,18,21-all-cis-tetracosahexaenoyl-CoA ⇌ Nicotinamide adenine dinucleotide phosphate + tetracosa-9,12,15,18,21-all-cis-pentaenoyl-CoA | cytosol | - | - | 10970790
RE3132 | ATP + Coenzyme A + timnodonate ⇌ AMP + Diphosphate + eicosa-5,8,11,14,17-all-cis-pentaenoyl-CoA | endoplasmic reticulum | 6.2.1.3 | (SLC27A2) or (ACSL4) or (ACSL3) or (ACSL1) or (ACSL5) or (ACSL6) | 10479480, 9784915
RE3120 | proton + Malonyl-CoA + eicosa-5,8,11,14,17-all-cis-pentaenoyl-CoA → carbon dioxide + Coenzyme A + 3-oxo-docosa-7,10,13,16,19-all-cis-pentaenoyl-CoA | endoplasmic reticulum | - | (ELOVL1) or (ELOVL6) or (ELOVL5) or (ELOVL2) | 10970790
RE3121 | proton + Nicotinamide adenine dinucleotide phosphate - reduced + 3-oxo-docosa-7,10,13,16,19-all-cis-pentaenoyl-CoA ⇌ Nicotinamide adenine dinucleotide phosphate + 3(S)-hydroxy-docosa-7,10,13,16,19-all-cis-pentaenoyl-CoA | endoplasmic reticulum | - | ELOVL1 | 10970790
RE3122 | 3(S)-hydroxy-docosa-7,10,13,16,19-all-cis-pentaenoyl-CoA ⇌ Water + 2-trans-7,10,13,16,19-all-cis-docosahexaenoyl-CoA | endoplasmic reticulum | - | ELOVL1 | 10970790
RE3119 | proton + Nicotinamide adenine dinucleotide phosphate - reduced + 2-trans-7,10,13,16,19-all-cis-docosahexaenoyl-CoA ⇌ Nicotinamide adenine dinucleotide phosphate + docosa-7,10,13,16,19-all-cis-pentaenoyl-CoA | endoplasmic reticulum | - | ELOVL1 | 10970790
RE3124 | proton + Malonyl-CoA + docosa-7,10,13,16,19-all-cis-pentaenoyl-CoA → carbon dioxide + Coenzyme A + 3-oxo-all-cis-6,9,12,15,18-tetracosapentaenoyl-CoA | endoplasmic reticulum | - | (ELOVL1) or (ELOVL6) or (ELOVL5) or (ELOVL2) | 10970790
RE3125 | proton + Nicotinamide adenine dinucleotide phosphate - reduced + 3-oxo-all-cis-6,9,12,15,18-tetracosapentaenoyl-CoA ⇌ Nicotinamide adenine dinucleotide phosphate + 3(S)-hydroxy-tetracosa-9,12,15,18,21-all-cis-pentaenoyl-CoA | endoplasmic reticulum | - | ELOVL1 | 10970790
RE3126 | 3(S)-hydroxy-tetracosa-9,12,15,18,21-all-cis-pentaenoyl-CoA ⇌ Water + 2-trans-9,12,15,18,21-all-cis-tetracosahexaenoyl-CoA | endoplasmic reticulum | - | ELOVL1 | 10970790
RE3123 | proton + Nicotinamide adenine dinucleotide phosphate - reduced + 2-trans-9,12,15,18,21-all-cis-tetracosahexaenoyl-CoA ⇌ Nicotinamide adenine dinucleotide phosphate + tetracosa-9,12,15,18,21-all-cis-pentaenoyl-CoA | endoplasmic reticulum | - | ELOVL1 | 10970790
RE3145 | O2 + tetracosa-6,9,12,15,18,21-all-cis-hexaenoyl-CoA → Hydrogen peroxide + trans-2-all-cis-6,9,12,15,18,21-tetracosaheptaenoyl-CoA | peroxisome | 1.3.3.6 | (ACOX3) or (ACOX2) or (ACOX1) | 11734209
RE3140 | Water + trans-2-all-cis-6,9,12,15,18,21-tetracosaheptaenoyl-CoA ⇌ (3S)-hydroxy-tetracosa-6,9,12,15,18,21-all-cis-hexaenoyl-CoA | peroxisome | 4.2.1.17 | EHHADH | 11734209
RE3141 | Nicotinamide adenine dinucleotide + (3S)-hydroxy-tetracosa-6,9,12,15,18,21-all-cis-hexaenoyl-CoA ⇌ proton + Nicotinamide adenine dinucleotide - reduced + 3-oxo-all-cis-6,9,12,15,18,21-tetracosahexaenoyl-CoA | peroxisome | 1.1.1.35 | (HSD17B4) or (EHHADH) | 11734209
RE3146 | ATP + Coenzyme A + nisinate ⇌ AMP + Diphosphate + tetracosa-6,9,12,15,18,21-all-cis-hexaenoyl-CoA | cytosol | 6.2.1.3 | ACSL6 | 9784915
RE3146 | ATP + Coenzyme A + nisinate ⇌ AMP + Diphosphate + tetracosa-6,9,12,15,18,21-all-cis-hexaenoyl-CoA | endoplasmic reticulum | 6.2.1.3 | (SLC27A2) or (ACSL4) or (ACSL3) or (ACSL1) or (ACSL5) or (ACSL6) | 9784915
RE3147 | proton + Nicotinamide adenine dinucleotide phosphate - reduced + docosa-4,7,10,13,16,19-all-cis-hexaenoyl-CoA ⇌ Nicotinamide adenine dinucleotide phosphate + adrenoyl-CoA | cytosol | - | - | 10970790
RE3148 | proton + Malonyl-CoA + adrenoyl-CoA → carbon dioxide + Coenzyme A + 3-oxo-all-cis-6,9,12,15,18-tetracosapentaenoyl-CoA | cytosol | - | (ELOVL4) or (ELOVL6) or (ELOVL5) or (ELOVL2) | 10970790
RE3147 | proton + Nicotinamide adenine dinucleotide phosphate - reduced + docosa-4,7,10,13,16,19-all-cis-hexaenoyl-CoA ⇌ Nicotinamide adenine dinucleotide phosphate + adrenoyl-CoA | endoplasmic reticulum | - | ELOVL1 | 10970790
RE3148 | proton + Malonyl-CoA + adrenoyl-CoA → carbon dioxide + Coenzyme A + 3-oxo-all-cis-6,9,12,15,18-tetracosapentaenoyl-CoA | endoplasmic reticulum | - | (ELOVL1) or (ELOVL6) or (ELOVL5) or (ELOVL2) | 10970790
RE3154 | proton + Nicotinamide adenine dinucleotide phosphate - reduced + 3-oxo-tetracosa-9,12,15,18-all-cis-tetraenoyl-CoA ⇌ Nicotinamide adenine dinucleotide phosphate + 3(S)-hydroxy-tetracosa-12,15,18,21-all-cis-tetraenoyl-CoA | cytosol | - | - | 10970790
RE3155 | 3(S)-hydroxy-tetracosa-12,15,18,21-all-cis-tetraenoyl-CoA ⇌ Water + 2-trans-9,12,15,18-all-cis-tetracosapentaenoyl-CoA | cytosol | - | - | 10970790
RE3150 | proton + Nicotinamide adenine dinucleotide phosphate - reduced + 2-trans-9,12,15,18-all-cis-tetracosapentaenoyl-CoA ⇌ Nicotinamide adenine dinucleotide phosphate + tetracosa-9,12,15,18-all-cis-tetraenoyl-CoA | cytosol | - | - | 10970790
RE3175 | proton + Nicotinamide adenine dinucleotide phosphate - reduced + 3-oxo-tetracosa-12,15,18,21-all-cis-tetraenoyl-CoA ⇌ Nicotinamide adenine dinucleotide phosphate + 3(S)-hydroxy-tetracosa-12,15,18,21-all-cis-tetraenoyl-CoA | cytosol | - | - | 10970790
RE3176 | 3(S)-hydroxy-tetracosa-12,15,18,21-all-cis-tetraenoyl-CoA ⇌ Water + trans,cis,cis,cis,cis-2,12,15,18,21-tetracosapentaenoyl-CoA | cytosol | - | - | 10970790
RE3173 | proton + Nicotinamide adenine dinucleotide phosphate - reduced + trans,cis,cis,cis,cis-2,12,15,18,21-tetracosapentaenoyl-CoA ⇌ Nicotinamide adenine dinucleotide phosphate + all-cis-12,15,18,21-tetracosatetraenoyl-CoA | cytosol | - | - | 10970790
RE3157 | O2 + tetracosa-6,9,12,15,18-all-cis-pentaenoyl-CoA → Hydrogen peroxide + trans-2-all-cis-6,9,12,15,18-tetracosahexaenoyl-CoA | peroxisome | 1.3.3.6 | (ACOX3) or (ACOX2) or (ACOX1) | 11734209
RE3159 | Water + trans-2-all-cis-6,9,12,15,18-tetracosahexaenoyl-CoA ⇌ 3(S)-hydroxy-tetracosa-6,9,12,15,18-all-cis-pentaenoyl-CoA | peroxisome | 4.2.1.17 | EHHADH | 11734209
RE3156 | Nicotinamide adenine dinucleotide + 3(S)-hydroxy-tetracosa-6,9,12,15,18-all-cis-pentaenoyl-CoA ⇌ proton + Nicotinamide adenine dinucleotide - reduced + 3-oxo-all-cis-6,9,12,15,18-tetracosapentaenoyl-CoA | peroxisome | 1.1.1.35 | (HSD17B4) or (EHHADH) | 11734209
RE3160 | ATP + Coenzyme A + 6,9,12,15,18-all-cis-tetracosapentaenoate ⇌ AMP + Diphosphate + tetracosa-6,9,12,15,18-all-cis-pentaenoyl-CoA | cytosol | 6.2.1.3 | ACSL6 | 10479480, 9784915
RE3160 | ATP + Coenzyme A + 6,9,12,15,18-all-cis-tetracosapentaenoate ⇌ AMP + Diphosphate + tetracosa-6,9,12,15,18-all-cis-pentaenoyl-CoA | endoplasmic reticulum | 6.2.1.3 | (SLC27A2) or (ACSL4) or (ACSL3) or (ACSL1) or (ACSL5) or (ACSL6) | 10479480, 9784915
RE3184 | Flavin adenine dinucleotide oxidized + 4(R),8-dimethyl-nonanoyl-CoA ⇌ Flavin adenine dinucleotide reduced + 4(R),8-dimethyl-trans-2-nonenoyl-CoA | mitochondrion | 1.3.99.3 | (ACADM) or (ACADL) or (ACADSB) | 10407780, 9469587, 9819701
RE3192 | Water + 4(R),8-dimethyl-trans-2-nonenoyl-CoA ⇌ 3(S)-hydroxy-4(R),8-dimethyl-nonanoyl-CoA | mitochondrion | 4.2.1.17 | (ECHS1) or (HADHA) or (EHHADH) or (HADHB) | 10407780, 9469587, 9819701
RE3177 | Nicotinamide adenine dinucleotide + 3(S)-hydroxy-4(R),8-dimethyl-nonanoyl-CoA ⇌ proton + Nicotinamide adenine dinucleotide - reduced + 3-oxo-4(R),8-dimethyl-nonanoyl-CoA | mitochondrion | 1.1.1.35 | (HADHA) or (HSD17B4) or (EHHADH) or (HADH) or (HSD17B10) or (HADHB) | 10407780, 9469587, 9819701
RE3185 | Flavin adenine dinucleotide oxidized + 2(S),6-dimethyl-heptanoyl-CoA ⇌ Flavin adenine dinucleotide reduced + 2,6-dimethyl-trans-2-heptenoyl-CoA | mitochondrion | 1.3.99.3 | (ACADM) or (ACADL) or (ACADSB) | 10407780, 9469587, 9819701
RE3193 | Water + 2,6-dimethyl-trans-2-heptenoyl-CoA ⇌ 3(S)-hydroxy-2(S),6-dimethyl-heptanoyl-CoA | mitochondrion | 4.2.1.17 | (ECHS1) or (HADHA) or (EHHADH) or (HADHB) | 10407780, 9469587, 9819701
RE3178 | Nicotinamide adenine dinucleotide + 3(S)-hydroxy-2(S),6-dimethyl-heptanoyl-CoA ⇌ proton + Nicotinamide adenine dinucleotide - reduced + 3-oxo-(2S)-methylisocapryloyl-CoA | mitochondrion | 1.1.1.35 | (HADHA) or (HSD17B4) or (EHHADH) or (HADH) or (HSD17B10) or (HADHB) | 10407780, 9469587, 9819701
RE3247 | O2 + 25(S)-trihydroxycoprostanoyl-CoA → Hydrogen peroxide + 3alpha,7alpha,12alpha-Trihydroxy-5beta-cholest-24-enoyl-CoA | mitochondrion | 1.3.3.6 | ACOX1 | 10709654
RE3248 | Water + 3alpha,7alpha,12alpha-Trihydroxy-5beta-cholest-24-enoyl-CoA ⇌ 24(R),25(R)-varanoyl-CoA | mitochondrion | 4.2.1.17 | (ECHS1) or (HADHA) or (EHHADH) or (HADHB) | 10709654
RE3250 | Nicotinamide adenine dinucleotide + 24(R),25(R)-varanoyl-CoA ⇌ proton + Nicotinamide adenine dinucleotide - reduced + 24-oxo-25(R)-trihydroxycoprostanoyl-CoA | mitochondrion | 1.1.1.35 | (HSD17B4) or (EHHADH) or (HADH) or (HSD17B10) | 10709654
RE3247 | O2 + 25(S)-trihydroxycoprostanoyl-CoA → Hydrogen peroxide + 3alpha,7alpha,12alpha-Trihydroxy-5beta-cholest-24-enoyl-CoA | peroxisome | 1.3.3.6 | (ACOX3) or (ACOX2) or (ACOX1) | 10709654
RE3248 | Water + 3alpha,7alpha,12alpha-Trihydroxy-5beta-cholest-24-enoyl-CoA ⇌ 24(R),25(R)-varanoyl-CoA | peroxisome | 4.2.1.17 | EHHADH | 10709654
RE3250 | Nicotinamide adenine dinucleotide + 24(R),25(R)-varanoyl-CoA ⇌ proton + Nicotinamide adenine dinucleotide - reduced + 24-oxo-25(R)-trihydroxycoprostanoyl-CoA | peroxisome | 1.1.1.35 | (HSD17B4) or (EHHADH) | 10709654
RE3250 | Nicotinamide adenine dinucleotide + 24(R),25(R)-varanoyl-CoA ⇌ proton + Nicotinamide adenine dinucleotide - reduced + 24-oxo-25(R)-trihydroxycoprostanoyl-CoA | cytosol | 1.1.1.35 | - | 10709654
RE3624 | O2 + cis-6-dodecenoyl-CoA → Hydrogen peroxide + trans,cis-Lauro-2,6-dienoyl-CoA | peroxisome | 1.3.3.6 | (ACOX3) or (ACOX2) or (ACOX1) | 11356164, 7775433
RE3627 | proton + Nicotinamide adenine dinucleotide phosphate - reduced + trans,cis-deca-2,4-dienoyl-CoA ⇌ Nicotinamide adenine dinucleotide phosphate + trans-3-decenoyl-CoA | cytosol | 1.1.1.35 | HSD17B10 | 11356164, 7775433
transport of 2-methylcrotonoyl-CoA into cytosol | 2-methylcrotonoyl-CoA(4-) [mitochondrion] ⇌ 2-methylcrotonoyl-CoA(4-) [cytosol] | several | - | DBI | 20511713, 11859412, 16908521, 8001684
production of tiglylcarnitine | L-Carnitine + 2-methylcrotonoyl-CoA(4-) ⇌ Coenzyme A + tiglyl carnitine | cytosol | - | CPT1A or CPT1B or CPT1C | 8930414, 14518824
transport of tiglyl carnitine into the extra cellular fluid | tiglyl carnitine [cytosol] → tiglyl carnitine [extracellular space] | several | - | - | 20157782
transport of (R)-3-hydroxybutanoyl-CoA into cytosol | (R)-3-hydroxybutanoyl-CoA(4-) [mitochondrion] ⇌ (R)-3-hydroxybutanoyl-CoA(4-) [cytosol] | several | - | DBI | 20511713, 11859412, 16908521, 8001684
production of 3-hydroxybytyryl carnitinec | L-Carnitine + (R)-3-hydroxybutanoyl-CoA(4-) ⇌ Coenzyme A + 3-hydroxy butyryl carnitine | cytosol | - | CPT1A or CPT1B or CPT1C | 17442642
transport of 3-hydroxy butyryl carnitine into extra cellular space | 3-hydroxy butyryl carnitine [cytosol] → 3-hydroxy butyryl carnitine [extracellular space] | several | - | - | 20157782, 11489939
transport of Decanoate (n-C10:0) into the cell by diffusion | Decanoate (n-C10:0) [extracellular space] ⇌ Decanoate (n-C10:0) [cytosol] | several | - | SLC27A2 | -
transport of Decanoate (n-C10:0) into the E.R. by diffusion | Decanoate (n-C10:0) [cytosol] ⇌ Decanoate (n-C10:0) [endoplasmic reticulum] | several | - | - | -
fatty acid omega oxidation(MC10-->w-OHMC10)er | O2 + proton + Nicotinamide adenine dinucleotide phosphate - reduced + Decanoate (n-C10:0) → Water + Nicotinamide adenine dinucleotide phosphate + w-hydroxydecanoicacid | endoplasmic reticulum | - | CYP4F2 and CYP4F3 | -
transport of w-hydroxydecanoic acid by diffusion | w-hydroxydecanoicacid [endoplasmic reticulum] ⇌ w-hydroxydecanoicacid [cytosol] | several | - | - | 10331655, 11478366
fatty acid omega oxidation(w-OHMC10-->DC10)c | Water + 2 Nicotinamide adenine dinucleotide + w-hydroxydecanoicacid → 3 proton + 2 Nicotinamide adenine dinucleotide - reduced + sebacicacid | cytosol | - | ADH5 and ALDH3A2 | -
activation of sebacic acidd | ATP + Coenzyme A + sebacicacid → AMP + Diphosphate + sebacoylcoa | cytosol | - | - | -
transport of sebacic acid into cytosol (diffusion) | sebacicacid [peroxisome] ⇌ sebacicacid [cytosol] | several | - | - | -
absorption or uptake of 13-docosenoic acid into cells | ATP [cytosol] + Coenzyme A [cytosol] + docosenoic acid (C22:1) [extracellular space] → AMP [cytosol] + Diphosphate [cytosol] + 13-docosenoylcoa [cytosol] | several | - | SLC27A1 or SLC27A2 or SLC27A3 or SLC27A4 or SLC27A5 or SLC27A6 | 16868315, 17901542, 17495600
uptake of docosanoic acid by cells by diffusion | Behenic acid [extracellular space] ⇌ Behenic acid [cytosol] | several | - | - | 10331655, 11478366
activation of docosanoic acid for transport | ATP + Coenzyme A + Behenic acid → AMP + Diphosphate + docosanoylcoa | cytosol | - | ACSBG1 or ACSBG2 | 16868315, 17762044
transport of docosanoic acid by diffusion | Behenic acid [cytosol] ⇌ Behenic acid [endoplasmic reticulum] | several | - | - | 10331655, 11478365
fatty acid omega oxidation by hydroxylases(C22-->C22DC)er | 3 O2 + 2 proton + 3 Nicotinamide adenine dinucleotide phosphate - reduced + Behenic acid → 4 Water + 3 Nicotinamide adenine dinucleotide phosphate + docosanedioicacid | endoplasmic reticulum | - | CYP4F2 and CYP4F3 | 15716582, 19783438
transport of docosanedioic acid by diffusion | docosanedioicacid [endoplasmic reticulum] ⇌ docosanedioicacid [cytosol] | several | - | - | 10331655, 11478366
excretion of docosanedioic acid | docosanedioicacid [cytosol] ⇌ docosanedioicacid [extracellular space] | several | - | - | 15716582
fatty acid omega oxidation(C22-->w-OHC22)er | O2 + Nicotinamide adenine dinucleotide phosphate - reduced + Behenic acid → Water + Nicotinamide adenine dinucleotide phosphate + w-hydroxydocosanoicacid | endoplasmic reticulum | - | CYP4F2 and CYP4F3 | 15716582, 19783438
transport of w-hydroxydocosanoic acid by diffusion | w-hydroxydocosanoicacid [endoplasmic reticulum] ⇌ w-hydroxydocosanoicacid [cytosol] | several | - | - | 10331655, 11478366
fatty acid omega oxidation(w-OHC22-->C22DC)c | Water + 2 Nicotinamide adenine dinucleotide + w-hydroxydocosanoicacid → 2 proton + 2 Nicotinamide adenine dinucleotide - reduced + docosanedioicacid | cytosol | - | ADH5 and ALDH3A2 | 15716582
fatty acid omega oxidation(C16-->w-OHC16)er | O2 + Nicotinamide adenine dinucleotide phosphate - reduced + Hexadecanoate (n-C16:0) → Water + Nicotinamide adenine dinucleotide phosphate + w-hydroxypalmiticacid | endoplasmic reticulum | - | CYP4F2 and CYP4F3 | 4703570, 9827430, 15060085
transport of w-hydroxypalmitic acid by diffusion | w-hydroxypalmiticacid [endoplasmic reticulum] ⇌ w-hydroxypalmiticacid [cytosol] | several | - | - | 10331655, 11478366
fatty acid omega oxidation(w-OHC16-->C16DC)c | Water + 2 Nicotinamide adenine dinucleotide + w-hydroxypalmiticacid → 2 proton + 2 Nicotinamide adenine dinucleotide - reduced + hexadecanediocacid | cytosol | - | ADH5 and ALDH3A2 | 15060085
transport of hexadecanedioc acid by diffusion | hexadecanediocacid [cytosol] ⇌ hexadecanediocacid [endoplasmic reticulum] | several | - | - | 10331655, 11478366
fatty acid activation(C16DC)er | ATP + Coenzyme A + hexadecanediocacid → AMP + Diphosphate + hexadecanedioylcoa | endoplasmic reticulum | - | ACSL5 | 15060085
transport of hexadecanedioyl coa | hexadecanedioylcoa [endoplasmic reticulum] ⇌ hexadecanedioylcoa [cytosol] | several | - | DBI | 20511713, 11859412, 16908521, 8001684
production of hexadecanedioylcarnitine | L-Carnitine + hexadecanedioylcoa ⇌ Coenzyme A + Hexadecanedioic acid mono-L-carnitine ester | cytosol | - | CPT1A or CPT1B or CPT1C | 20173117
transport of Hexadecanedioic acid mono-L-carnitine ester into extra cellular space | Hexadecanedioic acid mono-L-carnitine ester [cytosol] → Hexadecanedioic acid mono-L-carnitine ester [extracellular space] | several | - | - | -
transport of hexadecanedioyl coa | hexadecanedioylcoa [endoplasmic reticulum] → hexadecanedioylcoa [peroxisome] | several | - | DBI | 20511713, 11859412, 16908521, 8001684
fatty acid beta oxidation(C16DC-->C14DC)x | Nicotinamide adenine dinucleotide + Coenzyme A + O2 + Water + hexadecanedioylcoa → proton + Nicotinamide adenine dinucleotide - reduced + Acetyl-CoA + Hydrogen peroxide + tetradecanedioylcoa | peroxisome | - | ACOX1 and EHHADH and HSD17B4 and ACAA1 | 15060085, 9827430
fatty acid beta oxidation(C14DC-->C12DC)x | Nicotinamide adenine dinucleotide + Coenzyme A + O2 + Water + tetradecanedioylcoa → proton + Nicotinamide adenine dinucleotide - reduced + Acetyl-CoA + Hydrogen peroxide + dodecanedioylcoa | peroxisome | - | ACOX1 and EHHADH and HSD17B4 and ACAA1 | 15060085, 9827430, 12651823
thioesterification of dodecanedioyl coa for release into cytosol | Water + dodecanedioylcoa → proton + Coenzyme A + Dodecanedioic acid | peroxisome | - | ACOT8 | 15007068, 18538142
transport of Dodecanedioic acid by diffusion | Dodecanedioic acid [peroxisome] ⇌ Dodecanedioic acid [cytosol] | several | - | - | -
activation of Dodecanedioic acid | ATP + Coenzyme A + Dodecanedioic acid → AMP + Diphosphate + dodecanedioylcoa | cytosol | - | - | -
fatty acid beta oxidation(C12DC-->C10DC)x | Nicotinamide adenine dinucleotide + Coenzyme A + O2 + Water + dodecanedioylcoa → proton + Nicotinamide adenine dinucleotide - reduced + Acetyl-CoA + Hydrogen peroxide + sebacoylcoa | peroxisome | - | ACOX1 and EHHADH and HSD17B4 and ACAA1 | 15060085, 9827430
fatty acid beta oxidation(C10DC-->C8DC) | Nicotinamide adenine dinucleotide + Coenzyme A + O2 + Water + sebacoylcoa → proton + Nicotinamide adenine dinucleotide - reduced + Acetyl-CoA + Hydrogen peroxide + suberylcoa | peroxisome | - | ACOX1 and EHHADH and HSD17B4 and ACAA1 | 15060085, 9827430
fatty acid beta oxidation(C8DC-->C6DC)x | Nicotinamide adenine dinucleotide + Coenzyme A + O2 + Water + suberylcoa → proton + Nicotinamide adenine dinucleotide - reduced + Acetyl-CoA + Hydrogen peroxide + adipoylcoa | peroxisome | - | ACOX1 and EHHADH and HSD17B4 and ACAA1 | 15060085, 9827430
thioesterification of adipoyl coA for release into cytosol | Water + adipoylcoa → proton + Coenzyme A + adipic acid | peroxisome | - | ACOT8 | 15007068, 18538142
transport into cytosol (diffusion) | adipic acid [peroxisome] ⇌ adipic acid [cytosol] | several | - | - | -
activation of adipic acid for formation of adipoyl carnitine | ATP + Coenzyme A + adipic acid → AMP + Diphosphate + adipoylcoa | cytosol | - | - | -
fatty acid beta oxidation(C6DC-->C4DC)x | Nicotinamide adenine dinucleotide + Coenzyme A + O2 + Water + adipoylcoa → proton + Nicotinamide adenine dinucleotide - reduced + Acetyl-CoA + Hydrogen peroxide + Succinyl-CoA | peroxisome | - | ACOX1 and EHHADH and HSD17B4 and ACAA1 | 15060085, 9827430
thioesterification of succinyl coa for release into cytosol | Water + Succinyl-CoA → proton + Coenzyme A + Succinate | peroxisome | 3.1.2.3 | ACOT4 or ACOT8 | 15007068, 18538142
thioesterification of suberyl coa for release into cytosol | Water + suberylcoa → proton + Coenzyme A + suberic acid | peroxisome | - | ACOT8 | 15007068, 18538142
transport of suberic acid into cytosol (diffusion) | suberic acid [peroxisome] ⇌ suberic acid [cytosol] | several | - | - | -
activation of suberic acid for formation of suberyl carnitine | ATP + Coenzyme A + suberic acid → AMP + Diphosphate + suberylcoa | cytosol | - | - | -
thioesterification of sebacoylcoa for release into cytosol | Water + sebacoylcoa → proton + Coenzyme A + sebacicacid | peroxisome | - | ACOT8 | 15007068, 18538142
fatty acid beta oxidation(C24:1-->C22:1)x | Nicotinamide adenine dinucleotide + Coenzyme A + O2 + Water + nervonyl coenzyme A → proton + Nicotinamide adenine dinucleotide - reduced + Acetyl-CoA + Hydrogen peroxide + 13-docosenoylcoa | peroxisome | - | ACOX1 and EHHADH and HSD17B4 and ACAA1 | 20626744
fatty acid beta oxidation(C22:1-->C20:1)x | Nicotinamide adenine dinucleotide + Coenzyme A + O2 + Water + 13-docosenoylcoa → proton + Nicotinamide adenine dinucleotide - reduced + Acetyl-CoA + Hydrogen peroxide + 11-eicosenoylcoa | peroxisome | - | ACOX1 and EHHADH and HSD17B4 and ACAA1 | 20626744
fatty acid beta xoidation(C20:1-->C18:1)x | Nicotinamide adenine dinucleotide + Coenzyme A + O2 + Water + 11-eicosenoylcoa → proton + Nicotinamide adenine dinucleotide - reduced + Acetyl-CoA + Hydrogen peroxide + 9-octadecenoylcoa | peroxisome | - | ACOX1 and EHHADH and HSD17B4 and ACAA1 | 20626744, 3821403
fatty acid beta xoidation(C18:1-->C16:1)x | Nicotinamide adenine dinucleotide + Coenzyme A + O2 + Water + 9-octadecenoylcoa → proton + Nicotinamide adenine dinucleotide - reduced + Acetyl-CoA + Hydrogen peroxide + 7-hexadecenoylcoa | peroxisome | - | ACOX1 and EHHADH and HSD17B4 and ACAA1 | 10709653, 11296696, 11330072, 16766224, 3821403
fatty acid beta xoidation(C16:1-->C14:1)x | Nicotinamide adenine dinucleotide + Coenzyme A + O2 + Water + 7-hexadecenoylcoa → proton + Nicotinamide adenine dinucleotide - reduced + Acetyl-CoA + Hydrogen peroxide + 5-tetradecenoylcoa | peroxisome | - | ACOX1 and EHHADH and HSD17B4 and ACAA1 | 10709653, 11296696, 11330072, 16766224
fatty acid beta xoidation(C14:1-->C12:1)x | Nicotinamide adenine dinucleotide + Coenzyme A + O2 + Water + 5-tetradecenoylcoa → proton + Nicotinamide adenine dinucleotide - reduced + Acetyl-CoA + Hydrogen peroxide + cis-dodec-3-enoyl-CoA(4-) | peroxisome | - | ACOX1 and EHHADH and HSD17B4 and ACAA1 | 10709653, 11296696, 11330072, 16766224
isomerization(C12:1)x | cis-dodec-3-enoyl-CoA(4-) → trans-Dodec-2-enoyl-CoA | peroxisome | - | EHHADH or ECI2 | 2303409, 10419495
fatty acid beta oxidation(C5-->C5OH)m | Water + 3-methylbut-2-enoyl-CoA(4-) → 3-hydroxyisovalerylcoa | mitochondrion | - | - | -
transport of 3-hydroxyisovalerylcoa from mitochondria into the cytosol | 3-hydroxyisovalerylcoa [mitochondrion] ⇌ 3-hydroxyisovalerylcoa [cytosol] | several | - | DBI | 20511713, 11859412, 16908521, 8001684
(3-hydroxyisovalerylcoa-->3-hydroxyisovalerylcarnitine)c | L-Carnitine + 3-hydroxyisovalerylcoa ⇌ Coenzyme A + 3-hydroxy-isovaleryl carnitine | cytosol | - | CPT1A or CPT1B or CPT1C | -
transport of 3-hydroxy-isovaleryl carnitine into extra cellular space | 3-hydroxy-isovaleryl carnitine [cytosol] → 3-hydroxy-isovaleryl carnitine [extracellular space] | several | - | - | -
transport of glutaryl-CoA(5-) from mitochondria into cytosol | glutaryl-CoA(5-) [mitochondrion] ⇌ glutaryl-CoA(5-) [cytosol] | several | - | DBI | 20511713, 11859412, 16908521, 8001684
production of glutaryl carnitine | proton + L-Carnitine + glutaryl-CoA(5-) ⇌ Coenzyme A + glutaryl carnitine | cytosol | - | CPT1A or CPT1B or CPT1C | 16602100
transport of glutaryl carnitine into the extra cellular fluid | glutaryl carnitine [cytosol] → glutaryl carnitine [extracellular space] | several | - | - | -
transport of Isovaleryl-CoA from mitochondria into cytosol | Isovaleryl-CoA [mitochondrion] → Isovaleryl-CoA [cytosol] | several | - | DBI | 20511713, 11859412, 16908521, 8001684
production of isovalerylcarnitine | L-Carnitine + Isovaleryl-CoA ⇌ Coenzyme A + isovaleryl carnitine | cytosol | - | CPT1A or CPT1B or CPT1C | 20807522, 20591710
transport of isovaleryl carnitine into the extra cellular space | isovaleryl carnitine [cytosol] → isovaleryl carnitine [extracellular space] | several | - | - | -
uptake of vaccenic acid by cells | ATP [cytosol] + Coenzyme A [cytosol] + trans-vaccenate [extracellular space] → AMP [cytosol] + Diphosphate [cytosol] + 11-octadecenoylcoa [cytosol] | several | - | SLC27A1 or SLC27A2 or SLC27A3 or SLC27A4 or SLC27A5 or SLC27A6 | 16868315, 17901542, 17495600
transport of 11-octadecenoyl carnitine into the mitochondrial matrix | L-Carnitine + 11-octadecenoylcoa ⇌ Coenzyme A + 11-octadecenoyl carnitine | cytosol | - | CPT1A or CPT1B or CPT1C | -
transport of 11-octadecenoyl carnitine into the mitochondrial matrix | 11-octadecenoyl carnitine [cytosol] ⇌ 11-octadecenoyl carnitine [mitochondrion] | several | - | SLC25A20 | -
acetyl-CoA carboxylase | ATP + Bicarbonate + Acetyl-CoA → ADP + proton + hydrogenphosphate + Malonyl-CoA | cytosol | 6.4.1.2 | (ACACA) or (ACACA) or (ACACA and ACACB) or (ACACA and ACACB) or (ACACA) or (ACACB and ACACA) or (ACACA and ACACB) or (ACACA) or (ACACA and ACACB) or (ACACA) | -
Malonyl-CoA Decarboxylase cytoplasmic | proton + Malonyl-CoA → carbon dioxide + Acetyl-CoA | cytosol | 4.1.1.9 | MLYCD | -
RE3110 | proton + Malonyl-CoA + stearidonoyl-CoA → carbon dioxide + Coenzyme A + 3-keto-eicosa-8,11,14,17-all-cis-tetraenoyl-CoA | cytosol | - | (ELOVL4) or (ELOVL6) or (ELOVL5) or (ELOVL2) | 10970790
RE3112 | proton + Nicotinamide adenine dinucleotide phosphate - reduced + 3-keto-eicosa-8,11,14,17-all-cis-tetraenoyl-CoA ⇌ Nicotinamide adenine dinucleotide phosphate + 3(S)-hydroxy-all-cis-8,11,14,17-eicosatetraenoyl-CoA | cytosol | - | - | 10970790
RE3113 | 3(S)-hydroxy-all-cis-8,11,14,17-eicosatetraenoyl-CoA ⇌ Water + eicosa-2E,8Z,11Z,14Z,17Z-pentaenoyl-CoA | cytosol | - | - | 10970790
RE3106 | proton + Nicotinamide adenine dinucleotide phosphate - reduced + eicosa-2E,8Z,11Z,14Z,17Z-pentaenoyl-CoA ⇌ Nicotinamide adenine dinucleotide phosphate + (8Z,11Z,14Z,17Z)-eicosatetraenoyl-CoA | cytosol | - | - | 10970790
RE3170 | proton + Malonyl-CoA + (8Z,11Z,14Z,17Z)-eicosatetraenoyl-CoA → carbon dioxide + Coenzyme A + 3-oxo-docosa-10,13,16,19-all-cis-tetraenoyl-CoA | cytosol | - | (ELOVL4) or (ELOVL6) or (ELOVL5) or (ELOVL2) | 10970790
RE3171 | proton + Nicotinamide adenine dinucleotide phosphate - reduced + 3-oxo-docosa-10,13,16,19-all-cis-tetraenoyl-CoA ⇌ Nicotinamide adenine dinucleotide phosphate + 3(S)-hydroxy-docosa-10,13,16,19-all-cis-tetraenoyl-CoA | cytosol | - | - | 10970790
RE3172 | 3(S)-hydroxy-docosa-10,13,16,19-all-cis-tetraenoyl-CoA ⇌ Water + trans,cis,cis,cis,cis-2,10,13,16,19-docosapentaenoyl-CoA | cytosol | - | - | 10970790
RE3169 | proton + Nicotinamide adenine dinucleotide phosphate - reduced + trans,cis,cis,cis,cis-2,10,13,16,19-docosapentaenoyl-CoA ⇌ Nicotinamide adenine dinucleotide phosphate + all-cis-10,13,16,19-docosatetraenoyl-CoA | cytosol | - | - | 10970790
RE3174 | proton + Malonyl-CoA + all-cis-10,13,16,19-docosatetraenoyl-CoA → carbon dioxide + Coenzyme A + 3-oxo-tetracosa-12,15,18,21-all-cis-tetraenoyl-CoA | cytosol | - | (ELOVL4) or (ELOVL6) or (ELOVL5) or (ELOVL2) | 10970790
malonylcoa-->malonylcarnitine | Malonyl-CoA + L-Carnitine ⇌ Coenzyme A + malonyl carnitine | cytosol | - | CPT1A or CPT1B or CPT1C | 12651823, 18192268
transport of malonyl carnitine into extra cellular space | malonyl carnitine [cytosol] → malonyl carnitine [extracellular space] | several | - | - | -
electron transfer flavoprotein | Flavin adenine dinucleotide reduced + Electron transfer flavoprotein oxidized → Flavin adenine dinucleotide oxidized + Electron transfer flavoprotein reduced | mitochondrion | - | (ETFB) and (ETFA) or (ETFB) and (ETFA) | 3170610, 7601336
Electron transfer flavoprotein-ubiquinone oxidoreductase | ubiquinone-10 + Electron transfer flavoprotein reduced → Ubiquinol-10 + Electron transfer flavoprotein oxidized | mitochondrion | 1.5.5.1 | ETFDH | 10444348, 12049629
2-hydroxyphytanoyl-CoA lyase | 2-hydroxyphytanoyl-CoA(4-) → formyl-CoA(4-) + Pristanal c | peroxisome | 4.1.2 | HYAL6P | 10468558
peroxisomal lumped long chain fatty acid oxidation | 3 Nicotinamide adenine dinucleotide + 3 Coenzyme A + 2 O2 + 3 Water + pristanoyl coa → 3 proton + 3 Nicotinamide adenine dinucleotide - reduced + Acetyl-CoA + 2 Hydrogen peroxide + 4,8 dimethylnonanoyl-CoA + 2 Propanoyl-CoA | peroxisome | - | HSD17B4 and ACOX3 and ACAA1 and EHHADH | 11591435, 12814641, 15599942, 1679347, 7487879, 8188243
Phytanoyl-CoA dioxygenase, peroxisomal | O2 + 2-Oxoglutarate + phytanoyl-CoA(4-) → carbon dioxide + 2-hydroxyphytanoyl-CoA(4-) + Succinate | peroxisome | 1.14.11.18 | PHYH | 8954107, 9326940
fatty acid alpha oxidation(2-Hydroxyphytanoyl-CoA)(nadp)x | Water + 2-hydroxyphytanoyl-CoA(4-) + Nicotinamide adenine dinucleotide phosphate → 2 proton + formyl-CoA(4-) + Nicotinamide adenine dinucleotide phosphate - reduced + pristanic acid | peroxisome | - | HACL1 and ALDH3A2 | 11356164, 8144536
fatty acid activation(C15)x | Coenzyme A + ATP + pristanic acid → AMP + Diphosphate + pristanoyl coa | peroxisome | - | SLC27A2 | 11591435, 10198260
peroxisomal acyl-CoA thioesterase | Water + pristanoyl coa → proton + Coenzyme A + pristanic acid | peroxisome | - | ACOT2 | 10944470
fatty acid beta oxidation(C15br-->C13br)x | Nicotinamide adenine dinucleotide + Coenzyme A + O2 + Water + pristanoyl coa → proton + Nicotinamide adenine dinucleotide - reduced + Hydrogen peroxide + Propanoyl-CoA + 4,8,12-trimethyl tridecanoylcoa | peroxisome | - | ACOX3 and EHHADH and HSD17B4 and ACAA1 | 11591435
fatty acid beta oxidation(C13br-->C11br)x | Nicotinamide adenine dinucleotide + Coenzyme A + O2 + Water + 4,8,12-trimethyl tridecanoylcoa → proton + Nicotinamide adenine dinucleotide - reduced + Acetyl-CoA + Hydrogen peroxide + 2,6,10-trimethyl undecanoylcoa | peroxisome | - | ACOX3 and EHHADH and HSD17B4 and ACAA1 | 11591435
fatty acid beta oxidation(C11br-->C9br)x | Nicotinamide adenine dinucleotide + Coenzyme A + O2 + Water + 2,6,10-trimethyl undecanoylcoa → proton + Nicotinamide adenine dinucleotide - reduced + Hydrogen peroxide + 4,8 dimethylnonanoyl-CoA + Propanoyl-CoA | peroxisome | - | ACOX3 and EHHADH and HSD17B4 and ACAA1 | 11591435 Closed in the default model.
fatty acid alpha oxidation(2-Hydroxyphytanoyl-CoA)(nad)x | Nicotinamide adenine dinucleotide + Water + 2-hydroxyphytanoyl-CoA(4-) → 2 proton + Nicotinamide adenine dinucleotide - reduced + formyl-CoA(4-) + pristanic acid | peroxisome | - | HACL1 and ALDH3A2 | 11591435, 11356164
peroxisomal acyl-CoA thioesterase | Water + phytanoyl-CoA(4-) → proton + Coenzyme A + phytanate | peroxisome | - | ACOT2 | 10944470
fatty acid activation(C16br)x | Coenzyme A + ATP + phytanate → AMP + Diphosphate + phytanoyl-CoA(4-) | peroxisome | - | SLC27A2 | 11591435
production of tetradecenoylcarnitine | L-Carnitine + tetradecenoylcoa ⇌ Coenzyme A + tetradecenoyl carnitine | cytosol | - | CPT1A or CPT1B or CPT1C | 19327992, 18670371, 15466478, 11433098
transport of tetradecenoyl carnitine into extra cellular space | tetradecenoyl carnitine [cytosol] → tetradecenoyl carnitine [extracellular space] | several | - | - | -
production of tetradecadienoylcarnitine | L-Carnitine + tetradecadienoylcoa ⇌ Coenzyme A + tetradecadienoyl carnitine | cytosol | - | CPT1A or CPT1B or CPT1C | 11433098
trnasport of tetradecadienoyl carnitine into extra cellular space | tetradecadienoyl carnitine [cytosol] → tetradecadienoyl carnitine [extracellular space] | several | - | - | -
production of propionylcarnitine | Propanoyl-CoA + L-Carnitine → Coenzyme A + propionyl-carnitine | cytosol | - | CPT1A or CPT1B or CPT1C | 20056909
production of ocetenoylcarnitine | L-Carnitine + octenoylcoa ⇌ Coenzyme A + octenoyl carnitine | cytosol | - | CPT1A or CPT1B or CPT1C | -
transport of octenoyl carnitine into the extra cellular space | octenoyl carnitine [cytosol] → octenoyl carnitine [extracellular space] | several | - | - | -
transport of Octadecenoyl-CoA into mitochondrial matrix | octadecenoyl carnitine (hypothetical, position of double bond unknown) [cytosol] ⇌ octadecenoyl carnitine (hypothetical, position of double bond unknown) [mitochondrion] | several | - | SLC25A20 | -
transport of Octadecenoyl-CoA into mitochondrial matrix | L-Carnitine + octadecenoylcoa ⇌ Coenzyme A + octadecenoyl carnitine (hypothetical, position of double bond unknown) | cytosol | - | CPT1A or CPT1B or CPT1C | -
Boundary reactions, cytosol, both ways: decenoylcoa; octenoylcoa; trans-Dodec-2-enoyl-CoA; decadienoylcoa; octadecenoylcoa; tetradecadienoylcoa; tetradecenoylcoa.
Boundary reactions, extracellular space, both ways: Decanoate (n-C10:0).

Subsystem: Fatty acid oxidation